Source: MetaCyc pathway diagram

Processes:
1. 2-oxoglutarate + trp <=> (indol-3-yl)pyruvate + glu
   catalysed by: L-tryptophan aminotransferase; L-tryptophan transaminase; AAT1 (inhibited by (indol-3-yl)pyruvate); tryptophan aminotransferase [cytoplasm]; aromatic amino acid aminotransferase I
2. H+ + (indol-3-yl)pyruvate => (indol-3-yl)acetaldehyde + CO2
   catalysed by: IpdC; indole-3-acetaldehyde oxidase / indolepyruvate decarboxylase (indolepyruvate decarboxylase subunit a, indolepyruvate decarboxylase subunit c, indolepyruvate decarboxylase subunit b); 2-oxo acid decarboxylase; pyruvate decarboxylase 2; pyruvate decarboxylase 3; IpdC (needs or is activated by thiamine diphosphate, Mg2+) (inhibited by 2-oxoglutarate, pyruvate, keto-phenylpyruvate); pyruvate decarboxylase 1
3. O2 + (indol-3-yl)acetaldehyde + H2O => hydrogen peroxide + (indol-3-yl)acetate + H+
   catalysed by: AAO1 (inhibited by potassium cyanide, iodoacetate); indole-3-acetaldehyde oxidase / indolepyruvate decarboxylase (indolepyruvate decarboxylase subunit a, indolepyruvate decarboxylase subunit c, indolepyruvate decarboxylase subunit b); AAO3

This is the pathway indole-3-acetate biosynthesis VI (bacteria)

Identifier: TRPIAACAT-PWY
